PLA2G1B (Phospholipase A2, major isoenzyme, P00592), Sus scrofa

Lipid metabolism enzyme curated in SwissLipids (SLP:000001435). Curated reactions: 1.

1. H2O + 1,2-diacyl-sn-glycero-3-phosphocholine => H+ + 1-acyl-sn-glycero-3-phosphocholine + Fatty acids (RHEA:15802)